A biochemical reaction

[Equation]
Cyclohexylsulfamate + H2O <=> Cyclohexylamine + Sulfate

[Compounds]
H2O (C00001, H2O)
Sulfate (C00059, H2SO4)
Cyclohexylamine (C00571, C6H13N)
Cyclohexylsulfamate (C02824, C6H13NO3S)

[Substrate-product pairs]
Cyclohexylamine / Cyclohexylsulfamate (RC00630)

[Pathways]
Caprolactam degradation (map00930)
Microbial metabolism in diverse environments (map01120)

Name of this reaction: cyclohexylsulfamate sulfohydrolase
KEGG reaction R02564

[Enzymes]
cyclamate sulfohydrolase (EC 3.10.1.2)

[Cross-references]
RHEA: 18484
